Regulated entity: HTR3E
Type: protein
Organism: Homo sapiens
Identifier: A5X5Y0
Protein name: 5-hydroxytryptamine receptor 3E

Curated causal relations that act on it:
- serotonin (small molecule) up-regulates the activity of HTR3E by chemical activation.
  Evidence (PMID 25601315; Homo sapiens, neuron): Serotonin or 5-hydroxytryptamine (5-HT) remains one of the most widely studied chemical messengers. Serotonin produces a myriad of physiological effects in humans, mediated through 14 distinct receptor subtypes, of which 13 are G protein coupled receptors (GPCRs), and one ligand-gated cation channel